Curated chemical-gene interactions, Comparative Toxicogenomics Database
Organism: Rattus norvegicus

Effects on cell and tissue processes:
- the compound results in decreased aldehyde dehydrogenase [NAD(P)+] activity, in Substantia Nigra, Neurons (PMID 24491970)

Compound: folpet (MeSH C005020)
